NDEL1 (Homo sapiens): relations recorded in Comparative Toxicogenomics Database
Pathway Commons computed the links between genes from records about chemicals. Many just mean that two genes share a chemical or a treatment in the cited papers.

NDEL1 is affected by 2-methylcholine [PMID 21179406]; 5-aza-2'-deoxycytidine [PMID 23300844]; Arsenic [PMID 25304211]; CGP 52608 [PMID 28238834]; Zinc deficiency [PMID 18593933]; bisphenol A [PMID 25047013, 31601247, 33221593]; cadmium atom [PMID 35301059]; caffeine [PMID 35688186]; cisplatin [PMID 23300844]; cobalt dichloride [PMID 19376846]; coumarin [PMID 35688186]; cyclosporin A [PMID 20106945, 25562108]; doxorubicin [PMID 29803840]; fulvestrant [PMID 31601247]; ozone [PMID 35430440]; paracetamol [PMID 21420995, 29067470, 33387578]; potassium dichromate [PMID 23718831]; urethane [PMID 28818685].
NDEL1 is in a complex with RORA.